2,2',3,3',4,6'-hexachlorobiphenyl
Homo sapiens, Comparative Toxicogenomics Database, MeSH C094859

2,2',3,3',4,6'-hexachlorobiphenyl results in increased expression of mRNA:
- CYP11B1, CYP11B2 (PMID 16396990)
